Increase, Lipid peroxidation leads to Decrease, Coupling of oxidative phosphorylation
Key event relationship 1599, AOP-Wiki
Upstream event: Increase, Lipid peroxidation
Downstream event: Decrease, Coupling of oxidative phosphorylation

Taxa (evidence): humans (moderate), mammals (moderate), fish (moderate), crustaceans (moderate), green algae (moderate)
Life stages: All life stages (moderate)
Sex: Unspecific (moderate)

Part of:
- Increase in reactive oxygen species leading to growth inhibition via lipid peroxidation and decreased cell proliferation (AOP 326)
- Increase in reactive oxygen species leading to growth inhibition via lipid peroxidation and cell death (AOP 331)

Description:
This KER describes the relationship by which increased lipid peroxidation leads to decreased coupling of oxidative phosphorylation. Lipid peroxidation involves oxidative attack on unsaturated lipids, particularly polyunsaturated fatty acids, generating lipid radicals, lipid hydroperoxides, and reactive aldehydes such as malondialdehyde and 4-hydroxy-2-nonenal (Ayala et al., 2014; Yin et al., 2011). When lipid peroxidation occurs in mitochondrial membranes, it can alter membrane fluidity, disrupt membrane protein-lipid interactions, impair the organization of respiratory chain complexes, increase proton leak, and destabilize the protonmotive force needed for ATP synthesis (Chicco and Sparagna, 2007; Paradies et al., 2014).
Cardiolipin is particularly important for this KER because it is a signature phospholipid of the inner mitochondrial membrane and supports the structure and function of respiratory chain complexes, supercomplexes, cytochrome c interactions, and ATP-generating membrane architecture. Oxidative modification of cardiolipin and other inner-membrane lipids can therefore reduce the efficiency with which electron transport is coupled to ATP synthesis. The downstream KE may be measured as decreased mitochondrial membrane potential, increased proton leak, reduced respiratory control ratio, lower OXPHOS coupling efficiency, or reduced ATP-generating respiratory efficiency. The KER does not require lipid peroxidation to be the only cause of decreased OXPHOS coupling, but it captures a mechanistically plausible and empirically supported route by which oxidative membrane damage can impair mitochondrial bioenergetics.

Evidence collection:
Evidence for this KER was assembled as part of the ROS-growth AOP network development process. The evidence search combined AOP-Wiki review, targeted literature searching, and AI-assisted screening followed by manual expert curation. Existing AOP-Wiki KEs and KERs were examined to ensure consistency with the modular AOP framework and to identify reuse of KE 1445, KE 1446, and downstream mitochondrial energy-related KEs. Relationship 1599 was also checked against the current AOP-Wiki relationship entry and the AOPs referencing it.
Search terms included combinations of “lipid peroxidation”, “MDA”, “malondialdehyde”, “TBARS”, “4-HNE”, “lipid hydroperoxide”, “cardiolipin oxidation”, “mitochondrial membrane potential”, “OXPHOS coupling”, “respiratory control ratio”, “proton leak”, “mitochondrial dysfunction”, “oxidative phosphorylation”, “ATP”, “paraquat”, “hypoxia reoxygenation”, “Daphnia”, “Chlamydomonas”, “bivalve”, “fish”, and “mammalian mitochondria”. PubMed, Web of Science, Google Scholar, AOP-Wiki, and the curated ROS-growth concordance table were used. Studies were prioritized when they measured both lipid peroxidation and mitochondrial coupling or a close surrogate such as mitochondrial membrane potential, proton leak, respiratory control ratio, or mitochondrial respiration under the same exposure context.
The screening workflow used AOP-helpFinder and preliminary text-mining to identify studies with co-occurring key-event terms, followed by overlap analysis to remove redundant records. Large language model-assisted screening was used only to extract candidate metadata and prioritize abstracts and full-text records. Final decisions on inclusion, interpretation, and weight-of-evidence category were made manually by expert review. Mechanistic reviews were used to support biological plausibility, whereas primary experimental studies were used to support empirical concordance and uncertainty evaluation.

Biological plausibility:
Biological plausibility of this KER is high. Lipid peroxidation can directly affect mitochondrial coupling because the inner mitochondrial membrane is both highly specialized for energy transduction and vulnerable to oxidative lipid damage. The electrochemical proton gradient that drives ATP synthesis depends on low proton conductance, intact membrane architecture, and appropriately organized electron transport chain and ATP synthase complexes. Peroxidation of phospholipids can increase membrane disorder, damage cardiolipin, alter protein-lipid interactions, facilitate proton leak, and impair respiratory chain complex function (Chicco and Sparagna, 2007; Paradies et al., 1998; Paradies et al., 2014).
The mechanistic connection is especially strong for cardiolipin. Cardiolipin stabilizes respiratory chain complexes and supercomplexes and supports cytochrome c oxidase, ATP synthase, and other components of mitochondrial bioenergetics. Cardiolipin peroxidation has been associated with loss of respiratory chain function, altered cytochrome c interactions, and mitochondrial dysfunction. Thus, increased lipid peroxidation provides a structurally and functionally credible basis for decreased coupling of OXPHOS.

Empirical evidence:
Empirical support for this KER is moderate. Several studies provide concordant evidence linking lipid peroxidation or oxidative membrane damage with impaired mitochondrial membrane potential, proton leak, or OXPHOS coupling. However, fewer studies directly measure lipid peroxidation and a formal coupling metric in the same experiment across multiple time points and doses, and many available studies use related mitochondrial endpoints rather than direct OXPHOS coupling efficiency.
Biological system | Stressor / condition | Evidence for upstream KE 1445 | Evidence for downstream KE 1446 | Concordance / interpretation | Reference
Chlamydomonas reinhardtii | Paraquat, 48 h | TBARS/MDA increased significantly at >=0.5 uM paraquat. | Mitochondrial membrane potential decreased at >=0.5 uM paraquat, with dose-dependent further reduction. | Dose concordance supports association between lipid peroxidation and impaired mitochondrial polarization/coupling in the same model. | Esperanza et al. (2015).
Daphnia | PUFA-rich diet across lifespan experiment | High-PUFA diet increased lipid peroxidation. | High-PUFA diet lowered mitochondrial membrane potential. | Dietary susceptibility to lipid peroxidation was associated with lower mitochondrial membrane potential, supporting a lipid damage-mitochondrial function linkage. | Moore et al. (2023).
Mya arenaria | Cyclic hypoxia, 3 weeks | Variable oxygen regimes are associated with oxidative stress and lipid oxidative damage risk. | Cyclic hypoxia increased mitochondrial proton leak and lowered OXPHOS coupling efficiency. | Supports environmental relevance of oxygen-fluctuation/oxidative damage conditions leading to reduced coupling efficiency, although lipid peroxidation itself was not the sole measured driver. | Ouillon et al. (2021).
Mammalian mitochondria | Experimental oxidative damage to cardiac mitochondria | Oxidative damage to cardiolipin was observed. | Cytochrome oxidase activity was altered in close association with cardiolipin oxidative damage. | Provides direct mechanistic evidence that peroxidative mitochondrial lipid damage can impair respiratory-chain function. | Paradies et al. (1998).
Mammalian and comparative systems | Cardiolipin alteration / disease contexts | Cardiolipin loss, remodeling, and peroxidation are documented forms of mitochondrial lipid alteration. | Altered cardiolipin status is associated with mitochondrial dysfunction and reduced bioenergetic performance. | Review-level evidence supports broad mechanistic generalization across tissues and disease models. | Chicco and Sparagna (2007); Paradies et al. (2014).

Uncertainties and inconsistencies:
A major uncertainty is that lipid peroxidation is often measured by TBARS or MDA assays, which are useful but can lack specificity and may not resolve which lipid class or subcellular membrane compartment is damaged. Because OXPHOS coupling is specifically dependent on mitochondrial inner-membrane integrity, whole-cell or whole-tissue lipid peroxidation measurements may not always provide direct information on mitochondrial lipid peroxidation. More specific measurements of cardiolipin oxidation, 4-HNE adducts, lipid hydroperoxides, or mitochondrial membrane lipidomics would strengthen evidence for this KER (Ayala et al., 2014; Yin et al., 2011).
The relationship may also be modulated by compensatory mechanisms. Mild lipid peroxidation can activate antioxidant and lipid-remodeling responses, and organisms may compensate through increased antioxidant capacity, membrane remodeling, or metabolic reorganization. Therefore, increased lipid peroxidation does not always immediately produce measurable decreases in OXPHOS coupling, especially when damage is below a threshold or when measurements are taken after compensatory recovery. Conversely, decreased OXPHOS coupling can occur through mechanisms independent of lipid peroxidation, including direct uncouplers, respiratory-chain inhibitors, protein oxidation, genetic mitochondrial defects, or ionophore-mediated proton leak.

Known modulating factors:
Modulating factor | Details | Influence on the KER | Supporting evidence
Membrane lipid composition | Degree of unsaturation, PUFA abundance, cardiolipin content and acyl-chain composition. | Higher PUFA content and susceptible cardiolipin species increase vulnerability to peroxidation and may increase the probability or magnitude of decreased coupling. | Chicco and Sparagna (2007); Paradies et al. (2014); Moore et al. (2023).
Antioxidant capacity | Vitamin E, glutathione systems, glutathione peroxidases, peroxiredoxins, catalase, superoxide dismutase and lipid-soluble antioxidants. | Higher antioxidant capacity can reduce propagation of lipid peroxidation and buffer the effect on mitochondrial coupling; depletion increases sensitivity. | Halliwell and Gutteridge (2015); Sies et al. (2017); Ayala et al. (2014).
Transition metals and redox cycling | Iron, copper and redox-active compounds can promote radical generation and lipid peroxide decomposition. | Can lower the threshold for lipid peroxidation and intensify mitochondrial membrane damage. | Halliwell and Gutteridge (2015); Regoli and Giuliani (2014); Knauert and Knauer (2008).
Oxygen availability and hypoxia/reoxygenation | Fluctuating oxygen regimes alter ROS generation, mitochondrial respiration and oxidative damage. | Cyclic hypoxia or reoxygenation can increase proton leak and reduce OXPHOS coupling efficiency, potentially strengthening the KER. | Ouillon et al. (2021); Sokolov et al. (2019).
Mitochondrial metabolic state | Respiratory substrate, ADP availability, membrane potential and electron pressure on the ETC. | High electron leak and high membrane potential can increase oxidative damage; pre-existing uncoupling can alter both lipid peroxidation and coupling measurements. | Paradies et al. (2014); Sies et al. (2017).
Assay specificity and timing | TBARS, MDA, 4-HNE, lipid hydroperoxides, cardiolipin oxidation and mitochondrial lipidomics differ in specificity and time scale. | Can affect apparent dose-response and temporal concordance between the upstream and downstream KEs. | Ayala et al. (2014); Yin et al. (2011).

Quantitative understanding:
Quantitative understanding of this KER is low to moderate. There is strong qualitative understanding that lipid peroxidation can impair mitochondrial membrane function and decrease OXPHOS coupling, but a general quantitative function linking the magnitude of lipid peroxidation to the magnitude of coupling loss is not yet established across taxa, tissues, stressors, and assay systems. The relationship is expected to be nonlinear and threshold-dependent because moderate lipid peroxidation may be buffered by antioxidants and lipid repair/remodeling, while more severe damage can abruptly increase proton leak or disrupt respiratory-chain organization.

Response-response relationship:
System-specific quantitative evidence exists. In Chlamydomonas reinhardtii, paraquat produced significant lipid peroxidation and decreased mitochondrial membrane potential at similar concentrations, supporting dose concordance over the tested range (Esperanza et al., 2015). In Daphnia, high-PUFA dietary conditions increased lipid peroxidation and lowered mitochondrial membrane potential, indicating a quantitative association between susceptibility to lipid oxidation and mitochondrial bioenergetic status (Moore et al., 2023). In Mya arenaria, cyclic hypoxia increased proton leak by approximately 1.5- to 1.7-fold and reduced OXPHOS coupling efficiency, supporting quantitative characterization of downstream mitochondrial uncoupling under oxidative stress-relevant conditions (Ouillon et al., 2021). However, these studies do not yet provide a single cross-system response-response equation from lipid peroxidation biomarkers to OXPHOS coupling efficiency.

Time scale:
The time scale of the linkage can range from minutes to weeks depending on the stressor and measurement strategy. Chemical peroxidation of mitochondrial lipids can affect membrane function rapidly, but whole-organism or chronic exposure studies often detect stable changes in lipid peroxidation and coupling over days to weeks. Quantitative prediction of decreased coupling from lipid peroxidation is therefore best supported in systems where mitochondrial lipid peroxidation and OXPHOS coupling are measured directly in the same cells or isolated mitochondria across a concentration and time-course series.

Taxonomic applicability:
This KER is applicable to aerobic eukaryotic systems with functional mitochondria and oxidizable membrane lipids. The relationship is especially relevant to biological contexts where mitochondrial membranes are enriched in cardiolipin and other polyunsaturated lipids, where oxidative stress targets membrane compartments, or where environmental conditions promote ROS formation and lipid radical propagation. The KER is likely most useful for stressors that induce oxidative membrane damage, including redox cycling chemicals, metals, radiation, hypoxia/reoxygenation, temperature stress, mitochondrial toxicants, and inflammatory or endogenous ROS-generating conditions.
The KER should be applied with greatest confidence when lipid peroxidation is measured using specific or well-characterized markers and when the downstream mitochondrial event is assessed by direct coupling-related endpoints such as respiratory control ratio, proton leak, OXPHOS coupling efficiency, mitochondrial membrane potential, or state 3/state 4 respiration. Applicability is less certain when lipid peroxidation is measured only at the whole-organism level without compartmental resolution, or when decreased coupling is caused primarily by direct uncouplers or respiratory-chain inhibitors without evidence of lipid oxidative damage.

References:
Almaida-Pagán PF, Lucas-Sánchez A, Tocher DR. 2014. Changes in mitochondrial membrane composition and oxidative status during rapid growth, maturation and aging in zebrafish, Danio rerio. Biochimica et Biophysica Acta - Molecular and Cell Biology of Lipids 1841(7):1003-1011. https://doi.org/10.1016/j.bbalip.2014.04.004.
Ayala A, Munoz MF, Arguelles S. 2014. Lipid peroxidation: production, metabolism, and signaling mechanisms of malondialdehyde and 4-hydroxy-2-nonenal. Oxidative Medicine and Cellular Longevity 2014:360438. https://doi.org/10.1155/2014/360438.
Chicco AJ, Sparagna GC. 2007. Role of cardiolipin alterations in mitochondrial dysfunction and disease. American Journal of Physiology-Cell Physiology 292(1):C33-C44. https://doi.org/10.1152/ajpcell.00243.2006.
Cong B, Liu C, Wang L, Chai Y. 2020. The impact on antioxidant enzyme activity and related gene expression following adult zebrafish (Danio rerio) exposure to dimethyl phthalate. Animals 10(4):717. https://doi.org/10.3390/ani10040717.
Esperanza M, Cid A, Herrero C, Rioboo C. 2015. Acute effects of a prooxidant herbicide on the microalga Chlamydomonas reinhardtii: screening cytotoxicity and genotoxicity endpoints. Aquatic Toxicology 165:210-221. https://doi.org/10.1016/j.aquatox.2015.06.004.
Halliwell B, Gutteridge JMC. 2015. Free Radicals in Biology and Medicine. 5th ed. Oxford: Oxford University Press.
Knauert S, Knauer K. 2008. The role of reactive oxygen species in copper toxicity to two freshwater green algae. Journal of Phycology 44(2):311-321. https://doi.org/10.1111/j.1529-8817.2008.00471.x.
Moore TD, Martin-Creuzburg D, Yampolsky LY. 2023. Diet effects on longevity, heat tolerance, lipid peroxidation and mitochondrial membrane potential in Daphnia. Oecologia 202(1):151-163. https://doi.org/10.1007/s00442-023-05382-1.
Ouillon N, Sokolov EP, Otto S, Rehder G, Sokolova IM. 2021. Effects of variable oxygen regimes on mitochondrial bioenergetics and reactive oxygen species production in a marine bivalve Mya arenaria. Journal of Experimental Biology 224(4):jeb237156. https://doi.org/10.1242/jeb.237156.
Pan YX, Luo Z, Zhuo MQ, Wei CC, Chen GH, Song YF. 2018. Oxidative stress and mitochondrial dysfunction mediated Cd-induced hepatic lipid accumulation in zebrafish Danio rerio. Aquatic Toxicology 199:12-20. https://doi.org/10.1016/j.aquatox.2018.03.017.
Paradies G, Ruggiero FM, Petrosillo G, Quagliariello E. 1998. Peroxidative damage to cardiac mitochondria: cytochrome oxidase and cardiolipin alterations. FEBS Letters 424(3):155-158. https://doi.org/10.1016/S0014-5793(98)00161-6.
Paradies G, Petrosillo G, Pistolese M, Ruggiero FM. 2002. Reactive oxygen species affect mitochondrial electron transport complex I activity through oxidative cardiolipin damage. Gene 286(1):135-141. https://doi.org/10.1016/S0378-1119(01)00814-9.
Paradies G, Paradies V, De Benedictis V, Ruggiero FM, Petrosillo G. 2014. Functional role of cardiolipin in mitochondrial bioenergetics. Biochimica et Biophysica Acta - Bioenergetics 1837(4):408-417. https://doi.org/10.1016/j.bbabio.2013.10.006.
Regoli F, Giuliani ME. 2014. Oxidative pathways of chemical toxicity and oxidative stress biomarkers in marine organisms. Marine Environmental Research 93:106-117. https://doi.org/10.1016/j.marenvres.2013.07.006.
Schieber M, Chandel NS. 2014. ROS function in redox signaling and oxidative stress. Current Biology 24(10):R453-R462. https://doi.org/10.1016/j.cub.2014.03.034.
Sies H, Berndt C, Jones DP. 2017. Oxidative stress. Annual Review of Biochemistry 86:715-748. https://doi.org/10.1146/annurev-biochem-061516-045037.
Sokolov EP, Markert S, Hinzke T, Hirschfeld C, Becher D, Ponsuksili S, Sokolova IM. 2019. Effects of hypoxia-reoxygenation stress on mitochondrial proteome and bioenergetics of the hypoxia-tolerant marine bivalve Crassostrea gigas. Journal of Proteomics 194:99-111.
Yin H, Xu L, Porter NA. 2011. Free radical lipid peroxidation: mechanisms and analysis. Chemical Reviews 111(10):5944-5972. https://doi.org/10.1021/cr200084z.